Formate dehydrogenase, nitrate-inducible, iron-sulfur subunit (fdnH, PA4811); also called Anaerobic formate dehydrogenase iron-sulfur subunit, Formate dehydrogenase-N subunit beta, FDH-N subunit beta

Organism: Pseudomonas aeruginosa PAO1
Location: Cell membrane; Single-pass membrane protein
General function: Involved in electron carrier activity
Specific function: Formate dehydrogenase allows E.coli to use formate as major electron donor during anaerobic respiration, when nitrate is used as electron acceptor. The beta chain is an electron transfer unit containing 4 cysteine clusters involved in the formation of iron-sulfur centers. Electrons are transferred from the gamma chain to the molybdenum cofactor of the alpha subunit

Reactions
a menaquinone [membrane] + 2 H +[in] + 2 e -[membrane] => a menaquinol [membrane]
CO 2[out] + H +[out] + 2 e -[membrane] => formate [out]
formate[inner membrane] + NAD+[inner membrane] => CO2[inner membrane] + NADH[inner membrane] + H+[inner membrane]
a menaquinone[membrane] + 2 H+[in] + 2 e-[membrane] => a menaquinol[membrane]
CO2[out] + H+[out] + 2 e-[membrane] => formate[out]
formate + ETR-Quinones + Hydrogen ion => Carbon dioxide + ETR-Quinols
formate [inner membrane] + NAD +[inner membrane] => CO 2[inner membrane] + NADH [inner membrane] + H +[inner membrane]

Metabolites
Carbon dioxide; Formic acid; Hydrogen ion; Menaquinol 8; NAD; NADH; Ubiquinol-8; Ubiquinone-8

Gene Ontology
Component: cell part; integral to membrane; intrinsic to membrane; membrane part
Function: binding; catalytic activity; electron carrier activity; formate dehydrogenase activity; iron-sulfur cluster binding; metal cluster binding; oxidoreductase activity; oxidoreductase activity, acting on the aldehyde or oxo group of donors; oxidoreductase activity, acting on the aldehyde or oxo group of donors, NAD or NADP as acceptor
Process: cellular metabolic process; cellular respiration; energy derivation by oxidation of organic compounds; generation of precursor metabolites and energy; metabolic process